hydrogen peroxide (Saccharomyces cerevisiae): relations recorded in KEGG
Pathway Commons derived these pairs by rule from the database's reactions. Any PMIDs belong to those reactions, and may not test the pair.

hydrogen peroxide is used to produce glutathione disulfide [PMID 807573, 3457020, 3619451, 3693360, 8428933, 9639555 and 7 more].
hydrogen peroxide reacts with glutathione [PMID 807573, 3457020, 3619451, 3693360, 8428933, 9639555 and 7 more].